Light at the end of the tunnel: Clinical features and therapeutic prospects of KRAS mutant subtypes in non-small-cell lung cancer
Light at the end of the tunnel: Clinical features and therapeutic prospects of KRAS mutant subtypes in non-small-cell lung cancer. Liyuan Gao, et al. Front Genet. 2022;13:890247. PMC9634530, F2

Main signaling pathway of KRAS mutations: ① MAPK signaling pathway: continuous activation of KRAS leads to the activation of RAF, the first kinase in the mitogen-activated protein kinase (MAPK) pathway, which phosphorylates MEK and then activates extracellular signal-regulated kinase (ERK). ERK both activates the cytoplasmic matrix and is transported to the nucleus to stimulate the expression of multiple genes involved in cell proliferation, survival, differentiation, and cell cycle regulation. Extensive studies have shown that MAPK signaling pathway plays an important role in RAS-mediated tumorigenesis. ② PI3K signaling pathway: phosphatidylinositol-4, 5-diphosphate trikinase (PI3K) also plays a key role in RAS-mediated tumorigenesis. When KRAS is activated, PI3K converts phosphatidylinositol 4, 5-phosphate (PIP2) to phosphatidylinositol 3, 4, 5-triphosphate (PIP3) through phosphorylation, which activates phosphoinositol-dependent kinase 1 (PDK1) and phosphorylates AKT, a serine/threonine-specific protein kinase. AKT activates mammalian target of rapamycin (mTOR). ③ NF-κB signaling pathway: At rest, NF-κB forms a complex with its inhibitory factors, which anchors NF-κB to the cytosol. When KRAS is activated, the RAL-NF-κB pathway is activated.
